iSDY_1059: genome-scale metabolic model of Shigella dysenteriae Sd197
A model in the BiGG Models knowledgebase.

The model has 2539 reactions, 1888 metabolites and 1058 genes. Metabolites by compartment: cytosol 1037, periplasm 466, extracellular space 385.

Subsystems (reactions, genes):
- Extracellular exchange: 384, 0
- Transport, Outer Membrane Porin: 271, 3
- Transport, Inner Membrane: 267, 156
- Glycerophospholipid Metabolism: 234, 22
- Cofactor and Prosthetic Group Biosynthesis: 220, 172
- Nucleotide Salvage Pathway: 131, 67
- Cell Envelope Biosynthesis: 128, 45
- Inorganic Ion Transport and Metabolism: 118, 73
- Alternate Carbon Metabolism: 116, 90
- Lipopolysaccharide Biosynthesis / Recycling: 56, 43
- Membrane Lipid Metabolism: 52, 14
- Oxidative Phosphorylation: 49, 70
- Transport, Outer Membrane: 39, 16
- Murein Recycling: 37, 28
- Arginine and Proline Metabolism: 36, 35
- Purine and Pyrimidine Biosynthesis: 26, 22
- tRNA Charging: 22, 23
- Glycolysis/Gluconeogenesis: 22, 31
- Tyrosine, Tryptophan, and Phenylalanine Metabolism: 21, 22
- Unassigned: 21, 25
- Transport Outer Membrane Porin: 18, 2
- Transport; Inner Membrane: 18, 0
- Threonine and Lysine Metabolism: 17, 17
- Valine, Leucine, and Isoleucine Metabolism: 16, 15
- Murein Biosynthesis: 15, 9
- Methionine Metabolism: 14, 13
- Cysteine Metabolism: 14, 24
- Transport: 14, 7
- Citric Acid Cycle: 13, 16
- Glycine and Serine Metabolism: 13, 12
- Pentose Phosphate Pathway: 12, 11
- Reactions with no subsystem: 12, 15
- Alanine and Aspartate Metabolism: 10, 12
- Histidine Metabolism: 10, 9
- Methylglyoxal Metabolism: 9, 8
- Pyruvate Metabolism: 9, 18
- Folate Metabolism: 8, 9
- Intracellular demand: 7, 0
- Anaplerotic Reactions: 7, 8
- Transport Inner Membrane: 7, 3
- Nitrogen Metabolism: 6, 9
- Exchange: 6, 3
- Lipopolysaccharide Biosynthesis,  Recycling: 6, 3
- Glutamate Metabolism: 5, 7
- Biomass and maintenance functions: 4, 1
- Glyoxylate Metabolism: 4, 4
- penicillin breakdown: 2, 2
- Lipopolysaccharide Biosynthesis Recycling: 2, 6
- Lysine Metabolism: 2, 2
- Transport Outer Membrane: 1, 4
- Histidine metabolism: 1, 0
- Glutamate metabolism: 1, 2
- Translation: 1, 1
- Tryptophan metabolism: 1, 1
- Alternate Carbon source: 1, 1
- Aromatic Acid Breakdown: 1, 2
- purine metabolism: 1, 1
- Intracellular source/sink: 1, 0

Biomass reaction E. coli biomass objective function (iJO1366) - WT - with 53.95 GAM estimate: 0.000223 10-Formyltetrahydrofolate [cytosol] + 0.000223 2-Demethylmenaquinol 8 [cytosol] + 2.5e-05 [2Fe-2S] iron-sulfur cluster [cytosol] + 0.000248 [4Fe-4S] iron-sulfur cluster [cytosol] + 0.000223 5-Methyltetrahydrofolate [cytosol] + 0.000279 Acetyl-CoA [cytosol] + 0.000223 Adenosylcobalamin [cytosol] + 0.499149 L-Alanine [cytosol] + 0.000223 S-Adenosyl-L-methionine [cytosol] + 0.28742 L-Arginine [cytosol] + 0.234232 L-Asparagine [cytosol] + 0.234232 L-Aspartate [cytosol] + 54.12 ATP [cytosol] + 0.000116 Bis-molybdopterin guanine dinucleotide [cytosol] + 2e-06 Biotin [cytosol] + 0.004952 Calcium [cytosol] + 0.000223 Chorismate [cytosol] + 0.004952 Chloride [cytosol] + 0.002944 Cardiolipin (tetrahexadecanoyl, n-C16:0) [periplasm] + 0.00229 Cardiolipin (tetrahexadec-9-enoyl, n-C16:1) [periplasm] + 0.00118 Cardiolipin (tetraoctadec-11-enoyl, n-C18:1) [periplasm] + 0.000168 Coenzyme A [cytosol] + 2.4e-05 Co2+ [cytosol] + 0.008151 Core oligosaccharide lipid A [extracellular space] + 0.129799 CTP [cytosol] + 0.000674 Copper [cytosol] + 0.088988 L-Cysteine [cytosol] + 0.024805 DATP [cytosol] + 0.025612 DCTP [cytosol] + 0.025612 DGTP [cytosol] + 0.024805 DTTP [cytosol] + 0.000223 Enterochelin [cytosol] + 0.000223 Flavin adenine dinucleotide oxidized [cytosol] + 0.006388 Fe2+ [cytosol] + 0.007428 Iron (Fe3+) [cytosol] + 0.255712 L-Glutamine [cytosol] + 0.255712 L-Glutamate [cytosol] + 0.595297 Glycine [cytosol] + 0.154187 Glycogen [cytosol] + 0.000223 Reduced glutathione [cytosol] + 0.209121 GTP [cytosol] + 48.7529 H2O [cytosol] + 0.000223 Heme O [cytosol] + 0.092056 L-Histidine [cytosol] + 0.282306 L-Isoleucine [cytosol] + 0.18569 Potassium [cytosol] + 0.437778 L-Leucine [cytosol] + 3e-06 Lipoate (protein bound) [cytosol] + 0.333448 L-Lysine [cytosol] + 3.1e-05 Malonyl CoA [cytosol] + 0.149336 L-Methionine [cytosol] + 0.008253 Magnesium [cytosol] + 0.000223 5,10-Methylenetetrahydrofolate [cytosol] + 0.000658 Manganese [cytosol] + 7e-06 Molybdate [cytosol] + 7e-06 Molybdopterin cytosine dinucleotide [cytosol] + 7e-06 Molybdopterin guanine dinucleotide [cytosol] + 0.000223 Menaquinol 8 [cytosol] + 0.001345 Two linked disacharide tripeptide murein units (uncrosslinked, middle of chain) [periplasm] + 0.000605 Two disacharide linked murein units, tripeptide crosslinked tetrapeptide (A2pm->D-ala) (middle of chain) [periplasm] + 0.005381 Two linked disacharide tetrapeptide murein units (uncrosslinked, middle of chain) [periplasm] + 0.005448 Two disacharide linked murein units, tetrapeptide corsslinked tetrapeptide (A2pm->D-ala) (middle of chain) [periplasm] + 0.000673 Three disacharide linked murein units (tetrapeptide crosslinked tetrapeptide (A2pm->D-ala) & tetrapeptide corsslinked tetrapeptide (A2pm->D-ala)) (middle of chain) [periplasm] + 0.001787 Nicotinamide adenine dinucleotide [cytosol] + 4.5e-05 Nicotinamide adenine dinucleotide - reduced [cytosol] + 0.000112 Nicotinamide adenine dinucleotide phosphate [cytosol] + 0.000335 Nicotinamide adenine dinucleotide phosphate - reduced [cytosol] + 0.012379 Ammonium [cytosol] + 0.000307 Nickel [cytosol] + 0.012366 Phosphatidylethanolamine (dihexadecanoyl, n-C16:0) [cytosol] + 0.031798 Phosphatidylethanolamine (dihexadecanoyl, n-C16:0) [periplasm] + 0.009618 Phosphatidylethanolamine (dihexadec-9enoyl, n-C16:1) [cytosol] + 0.024732 Phosphatidylethanolamine (dihexadec-9enoyl, n-C16:1) [periplasm] + 0.004957 Phosphatidylethanolamine (dioctadec-11-enoyl, n-C18:1) [cytosol] + 0.012747 Phosphatidylethanolamine (dioctadec-11-enoyl, n-C18:1) [periplasm] + 0.005707 Phosphatidylglycerol (dihexadecanoyl, n-C16:0) [cytosol] + 0.004892 Phosphatidylglycerol (dihexadecanoyl, n-C16:0) [periplasm] + 0.004439 Phosphatidylglycerol (dihexadec-9-enoyl, n-C16:1) [cytosol] + 0.003805 Phosphatidylglycerol (dihexadec-9-enoyl, n-C16:1) [periplasm] + 0.002288 Phosphatidylglycerol (dioctadec-11-enoyl, n-C18:1) [cytosol] + 0.001961 Phosphatidylglycerol (dioctadec-11-enoyl, n-C18:1) [periplasm] + 0.180021 L-Phenylalanine [cytosol] + 0.000223 Protoheme [cytosol] + 0.214798 L-Proline [cytosol] + 0.03327 Putrescine [cytosol] + 0.000223 Pyridoxal 5'-phosphate [cytosol] + 0.000223 Ubiquinol-8 [cytosol] + 0.000223 Riboflavin [cytosol] + 0.209684 L-Serine [cytosol] + 0.000223 Siroheme [cytosol] + 0.004126 Sulfate [cytosol] + 0.006744 Spermidine [cytosol] + 9.8e-05 Succinyl-CoA [cytosol] + 0.000223 5,6,7,8-Tetrahydrofolate [cytosol] + 0.000223 Thiamine diphosphate [cytosol] + 0.246506 L-Threonine [cytosol] + 0.055234 L-Tryptophan [cytosol] + 0.133993 L-Tyrosine [cytosol] + 5.5e-05 Undecaprenyl diphosphate [cytosol] + 0.140101 UTP [cytosol] + 0.411184 L-Valine [cytosol] + 0.000324 Zinc [cytosol] => 53.95 ADP [cytosol] + 53.95 H+ [cytosol] + 53.9459 Phosphate [cytosol] + 0.749831 Diphosphate [cytosol]

Biomass reaction E. coli biomass objective function (iJO1366) - core - with 53.95 GAM estimate: 0.000223 10-Formyltetrahydrofolate [cytosol] + 2.6e-05 [2Fe-2S] iron-sulfur cluster [cytosol] + 0.000223 2-Octaprenyl-6-hydroxyphenol [cytosol] + 0.00026 [4Fe-4S] iron-sulfur cluster [cytosol] + 0.513689 L-Alanine [cytosol] + 0.000223 S-Adenosyl-L-methionine [cytosol] + 0.295792 L-Arginine [cytosol] + 0.241055 L-Asparagine [cytosol] + 0.241055 L-Aspartate [cytosol] + 54.1248 ATP [cytosol] + 0.000122 Bis-molybdopterin guanine dinucleotide [cytosol] + 2e-06 Biotin [cytosol] + 0.005205 Calcium [cytosol] + 0.005205 Chloride [cytosol] + 0.000576 Coenzyme A [cytosol] + 2.5e-05 Co2+ [cytosol] + 0.133508 CTP [cytosol] + 0.000709 Copper [cytosol] + 0.09158 L-Cysteine [cytosol] + 0.026166 DATP [cytosol] + 0.027017 DCTP [cytosol] + 0.027017 DGTP [cytosol] + 0.026166 DTTP [cytosol] + 0.000223 Flavin adenine dinucleotide oxidized [cytosol] + 0.006715 Fe2+ [cytosol] + 0.007808 Iron (Fe3+) [cytosol] + 0.26316 L-Glutamine [cytosol] + 0.26316 L-Glutamate [cytosol] + 0.612638 Glycine [cytosol] + 0.215096 GTP [cytosol] + 48.6015 H2O [cytosol] + 0.094738 L-Histidine [cytosol] + 0.290529 L-Isoleucine [cytosol] + 0.195193 Potassium [cytosol] + 0.019456 KDO(2)-lipid IV(A) [extracellular space] + 0.450531 L-Leucine [cytosol] + 0.343161 L-Lysine [cytosol] + 0.153686 L-Methionine [cytosol] + 0.008675 Magnesium [cytosol] + 0.000223 5,10-Methylenetetrahydrofolate [cytosol] + 0.000691 Manganese [cytosol] + 7e-06 Molybdate [cytosol] + 0.013894 Two disacharide linked murein units, pentapeptide crosslinked tetrapeptide (A2pm->D-ala) (middle of chain) [periplasm] + 0.001831 Nicotinamide adenine dinucleotide [cytosol] + 0.000447 Nicotinamide adenine dinucleotide phosphate [cytosol] + 0.013013 Ammonium [cytosol] + 0.000323 Nickel [cytosol] + 0.017868 Phosphatidylethanolamine (dihexadecanoyl, n-C16:0) [cytosol] + 0.045946 Phosphatidylethanolamine (dihexadecanoyl, n-C16:0) [periplasm] + 0.054154 Phosphatidylethanolamine (dihexadec-9enoyl, n-C16:1) [cytosol] + 0.02106 Phosphatidylethanolamine (dihexadec-9enoyl, n-C16:1) [periplasm] + 0.185265 L-Phenylalanine [cytosol] + 0.000223 Protoheme [cytosol] + 0.221055 L-Proline [cytosol] + 0.000223 Pyridoxal 5'-phosphate [cytosol] + 0.000223 Riboflavin [cytosol] + 0.215792 L-Serine [cytosol] + 0.000223 Siroheme [cytosol] + 0.004338 Sulfate [cytosol] + 0.000223 5,6,7,8-Tetrahydrofolate [cytosol] + 0.000223 Thiamine diphosphate [cytosol] + 0.253687 L-Threonine [cytosol] + 0.056843 L-Tryptophan [cytosol] + 0.137896 L-Tyrosine [cytosol] + 5.5e-05 Undecaprenyl diphosphate [cytosol] + 0.144104 UTP [cytosol] + 0.423162 L-Valine [cytosol] + 0.000341 Zinc [cytosol] => 53.95 ADP [cytosol] + 53.95 H+ [cytosol] + 53.9457 Phosphate [cytosol] + 0.773903 Diphosphate [cytosol]